Reaction: Diacylglycerol(plasmodium,C18:1,C18:2) (MNXM1092776) [side 1] = Diacylglycerol(plasmodium,C18:1,C18:2) (MNXM1092776) [side 2]
Mass and charge balanced. Transport between compartments.
Compounds:
- Diacylglycerol(plasmodium,C18:1,C18:2) (MNXM1092776; biggM:dag_pf_18_1_18_2)

The same reaction in each source database:
- BiGG: Diacylglycerol(plasmodium,C18:1,C18:2) [cytosol] = Diacylglycerol(plasmodium,C18:1,C18:2) [endoplasmic reticulum]
- BiGG: Diacylglycerol(plasmodium,C18:1,C18:2) [Golgi] = Diacylglycerol(plasmodium,C18:1,C18:2) [cytosol]

Names: Dagpf181182r; Dagpf181182tg

Source identifiers: BiGG dag_pf_18_1_18_2_tr, BiGG dag_pf_18_1_18_2tg
MetaNetX MNXR163314
